EC 3.5.1.91: N-substituted formamide deformylase

Class: Hydrolases (EC 3.-.-.-) > Acting on carbon-nitrogen bonds, other than peptide bonds (EC 3.5.-.-) > In linear amides (EC 3.5.1.-)
Reaction catalysed:
- N-benzylformamide + H2O = benzylamine + formate
Rhea reactions: N-benzylformamide + H2O = benzylamine + formate (RHEA:12096)
Comments:
- While N-benzylformamide is the best substrate, the enzyme from Arthrobacter pascens can also act on the N-substituted formamides N-butylformamide, N-allylformamide, N-[2-(cyclohex-1-enyl)ethyl]formamide and N-(1-phenylethyl)formamide, but much more slowly.
- Amides of other acids do not act as substrates.
Cofactors recorded on its proteins: Zn(2+) (1)

Swiss-Prot proteins (1 in 1 organisms):
- Arthrobacter pascens: nfdA (Q68AP4)
